Regulon: LldR regulon
Organism: Pseudomonas aeruginosa PAO1
Source: RegPrecise 3
Regulator type: Transcription factor
Regulation mode: repressor
Size: 4 genes in 2 operons
Method: comparative genomics reconstruction; positions are relative to the first gene's start codon
Biological process: Lactate utilization
Effector: L-lactate
Regulator family: GntR/Others
Regulator locus tag: PA4769
Regulog: LldR - Pseudomonadaceae

Regulated operons:
- lldR. Site: AATTGGTAAGACCAATT at -219 (score 6.1). Genes: lldR (PA4769): Lactate-responsive regulator LldR in Enterobacteria, GntR family.
- lldP-lldD-dld. Site: AATTGGTCTTACCAATT at -126 (score 6.5). Genes: lldP (PA4770): L-lactate permease; lldD (PA4771): L-lactate dehydrogenase (EC 1.1.2.3); dld (PA4772): D-Lactate dehydrogenase (EC 1.1.2.5).
